Signaling by NOTCH (SBML model, repository jeszyman/biotools) (part 2 of 6)

The Notch Signaling Pathway (NSP) is a highly conserved pathway for cell-cell communication. NSP is involved in the regulation of cellular differentiation, proliferation, and specification. For example, it is utilised by continually renewing adult tissues such as blood, skin, and gut epithelium not only to maintain stem cells in a proliferative, pluripotent, and undifferentiated state but also to direct the cellular progeny to adopt different developmental cell fates. Analogously, it is used during embryonic development to create fine-grained patterns of differentiated cells, notably during neurogenesis where the NSP controls patches such as that of the vertebrate inner ear where individual hair cells are surrounded by supporting cells.This process is known as lateral inhibition: a molecular mechanism whereby individual cells within a field are stochastically selected to adopt particular cell fates and the NSP inhibits their direct neighbours from doing the same. The NSP has been adopted by several other biological systems for binary cell fate choice. In addition, the NSP is also used during vertebrate segmentation to divide the growing embryo into regular blocks called somites which eventually form the vertebrae. The core of this process relies on regular pulses of Notch signaling generated from a molecular oscillator in the presomatic mesoderm.The Notch receptor is synthesized in the rough endoplasmic reticulum as a single polypeptide precursor. Newly synthesized Notch receptor is proteolytically cleaved in the trans-golgi network, creating a heterodimeric mature receptor comprising of non-covalently associated extracellular and transmembrane subunits. This assembly travels to the cell surface ready to interact with specific ligands. Following ligand activation and further proteolytic cleavage, an intracellular domain is released and translocates to the nucleus where it regulates gene expression.

- Fringe family [Golgi membrane] [Golgi membrane]: symbol species_1464792. Derived from a Reactome CandidateSet. A list of entities, one or more of which might perform the given function
- Glc,Fuc-Pre-NOTCH [Golgi membrane] [Golgi membrane]: symbol species_1911440. Derived from a Reactome CandidateSet. A list of entities, one or more of which might perform the given function
- UDP-GlcNAc [Golgi lumen] [Golgi lumen]: symbol species_914003. Derived from a Reactome SimpleEntity. This is a small compound
- UDP [Golgi lumen] [Golgi lumen]: symbol species_205687. Derived from a Reactome SimpleEntity. This is a small compound
- Glc,GlcNAc-Fuc-Pre-NOTCH [Golgi membrane] [Golgi membrane]: symbol species_1911434. Derived from a Reactome CandidateSet. A list of entities, one or more of which might perform the given function
- B4GALT1 homodimer [Golgi membrane] [Golgi membrane]: symbol species_975900. Derived from a Reactome Complex. Here is Reactomes nested structure for this complex: (2xP15291). Reactome uses a nested structure for complexes, which cannot be fully represented in SBML Level 3 Version 1 core
- UDP-Gal [Golgi lumen] [Golgi lumen]: symbol species_735682. Derived from a Reactome SimpleEntity. This is a small compound
- Glc,Gal-GlcNAc-Fuc-Pre-NOTCH [Golgi membrane] [Golgi membrane]: symbol species_1911423. Derived from a Reactome CandidateSet. A list of entities, one or more of which might perform the given function
- FURIN [Golgi membrane] [Golgi membrane]: symbol species_157049. Derived from a Reactome EntityWithAccessionedSequence. This is a protein
- NOTCH [Golgi membrane] [Golgi membrane]: symbol species_1911472. Derived from a Reactome DefinedSet. This is a list of alternative entities, any of which can perform the given function
- Glc,Fuc-Pre-NOTCH [endoplasmic reticulum membrane] [endoplasmic reticulum membrane]: symbol species_1911442. Derived from a Reactome CandidateSet. A list of entities, one or more of which might perform the given function
- ATP2A1-3 [endoplasmic reticulum membrane] [endoplasmic reticulum membrane]: symbol species_418312. Derived from a Reactome DefinedSet. This is a list of alternative entities, any of which can perform the given function
- SEL1L [endoplasmic reticulum membrane] [endoplasmic reticulum membrane]: symbol species_1911545. Derived from a Reactome EntityWithAccessionedSequence. This is a protein
- RAB6A [Golgi membrane] [Golgi membrane]: symbol species_1604442. Derived from a Reactome EntityWithAccessionedSequence. This is a protein
- Glc,Sia-Gal-GlcNAc-Fuc-Pre-NOTCH [Golgi membrane] [Golgi membrane]: symbol species_1911509. Derived from a Reactome CandidateSet. A list of entities, one or more of which might perform the given function
- FRINGE-modified NOTCH [Golgi membrane] [Golgi membrane]: symbol species_1911547. Derived from a Reactome CandidateSet. A list of entities, one or more of which might perform the given function
- ST3GAL3/4/6 [Golgi membrane] [Golgi membrane]: symbol species_1499957. Derived from a Reactome CandidateSet. A list of entities, one or more of which might perform the given function
- CMP-Neu5Ac [Golgi lumen] [Golgi lumen]: symbol species_727815. Derived from a Reactome SimpleEntity. This is a small compound
- CMP [Golgi lumen] [Golgi lumen]: symbol species_727810. Derived from a Reactome SimpleEntity. This is a small compound
- Fringe-modified NOTCH [plasma membrane] [plasma membrane]: symbol species_1911550. Derived from a Reactome CandidateSet. A list of entities, one or more of which might perform the given function
- TMED2 [endoplasmic reticulum-Golgi intermediate compartment membrane] [endoplasmic reticulum-Golgi intermediate compartment membrane]: symbol species_1911531. Derived from a Reactome EntityWithAccessionedSequence. This is a protein
- NOTCH [plasma membrane] [plasma membrane]: symbol species_1911474. Derived from a Reactome DefinedSet. This is a list of alternative entities, any of which can perform the given function
- NOTCH4 gene [nucleoplasm] [nucleoplasm]: symbol species_1911501. Derived from a Reactome EntityWithAccessionedSequence. This is a protein
- NOTCH4 mRNA [cytosol] [cytosol]: symbol species_1911475. Derived from a Reactome EntityWithAccessionedSequence. This is a protein
- RUNX1:NOTCH4 gene [nucleoplasm] [nucleoplasm]: symbol species_9604705. Derived from a Reactome Complex. Here is Reactomes nested structure for this complex: (ENSG00000206312, Q01196). Reactome uses a nested structure for complexes, which cannot be fully represented in SBML Level 3 Version 1 core
- NOTCH3 gene [nucleoplasm] [nucleoplasm]: symbol species_1911492. Derived from a Reactome EntityWithAccessionedSequence. This is a protein
- p-S68-ELF3 [nucleoplasm] [nucleoplasm]: symbol species_9021349. Derived from a Reactome EntityWithAccessionedSequence. This is a protein
- p-S68-ELF3:NOTCH3 gene [nucleoplasm] [nucleoplasm]: symbol species_9021365. Derived from a Reactome Complex. Here is Reactomes nested structure for this complex: (ENSG00000074181, P78545). Reactome uses a nested structure for complexes, which cannot be fully represented in SBML Level 3 Version 1 core
- NOTCH1 gene [nucleoplasm] [nucleoplasm]: symbol species_1911481. Derived from a Reactome EntityWithAccessionedSequence. This is a protein
- NOTCH1 mRNA [cytosol] [cytosol]: symbol species_1606559. Derived from a Reactome EntityWithAccessionedSequence. This is a protein
- CCND1:CREBBP:NOTCH1 Gene [nucleoplasm] [nucleoplasm]: symbol species_4395224. Derived from a Reactome Complex. Here is Reactomes nested structure for this complex: (P24385, Q92793, ENSG00000148400). Reactome uses a nested structure for complexes, which cannot be fully represented in SBML Level 3 Version 1 core
- E2F1/3:DP1/2:NOTCH1 Gene [nucleoplasm] [nucleoplasm]: symbol species_4395228. Derived from a Reactome Complex. Here is Reactomes nested structure for this complex: (ENSG00000148400, Q01094, O00716, Q14188, Q14186). Reactome uses a nested structure for complexes, which cannot be fully represented in SBML Level 3 Version 1 core
- miR-449 RISC [cytosol] [cytosol]: symbol species_1606557. Derived from a Reactome DefinedSet. This is a list of alternative entities, any of which can perform the given function
- NOTCH1 mRNA:miR-449 RISC [cytosol] [cytosol]: symbol species_1606562. Derived from a Reactome Complex. Here is Reactomes nested structure for this complex: (MI0001648, MI0003673, Q9UL18, Q9HCK5, Q9H9G7, Q8NDV7, Q9UPQ9, Q9HCJ0, Q9HCE1, Q9UKV8, ENST00000277541). Reactome uses a nested structure for complexes, which cannot be fully represented in SBML Level 3 Version 1 core
- miR-150 RISC [cytosol] [cytosol]: symbol species_1852612. Derived from a Reactome DefinedSet. This is a list of alternative entities, any of which can perform the given function
- NOTCH3 mRNA [cytosol] [cytosol]: symbol species_1911478. Derived from a Reactome EntityWithAccessionedSequence. This is a protein
- NOTCH3 mRNA:miR-150 RISC [cytosol] [cytosol]: symbol species_1911497. Derived from a Reactome Complex. Here is Reactomes nested structure for this complex: (Q8NDV7, Q9UPQ9, Q9HCJ0, Q9HCE1, MI0000479, Q9UKV8, Q9UL18, Q9HCK5, Q9H9G7, ENST00000263388). Reactome uses a nested structure for complexes, which cannot be fully represented in SBML Level 3 Version 1 core
- miR-200B/C RISC [cytosol] [cytosol]: symbol species_1614237. Derived from a Reactome DefinedSet. This is a list of alternative entities, any of which can perform the given function
- NOTCH1 mRNA:miR-200B/C RISC [cytosol] [cytosol]: symbol species_1911483. Derived from a Reactome Complex. Here is Reactomes nested structure for this complex: (Q9UL18, Q9HCK5, Q9H9G7, MI0000342, MI0000650, Q8NDV7, Q9UPQ9, Q9HCJ0, Q9HCE1, Q9UKV8, ENST00000277541). Reactome uses a nested structure for complexes, which cannot be fully represented in SBML Level 3 Version 1 core
- miR-206 RISC [cytosol] [cytosol]: symbol species_1614243. Derived from a Reactome DefinedSet. This is a list of alternative entities, any of which can perform the given function
- NOTCH3 mRNA:miR-206 RISC [cytosol] [cytosol]: symbol species_1911498. Derived from a Reactome Complex. Here is Reactomes nested structure for this complex: (ENST00000263388, MI0000490, Q9UKV8, Q8NDV7, Q9UPQ9, Q9HCJ0, Q9HCE1, Q9UL18, Q9HCK5, Q9H9G7). Reactome uses a nested structure for complexes, which cannot be fully represented in SBML Level 3 Version 1 core
- miR-34 RISC [cytosol] [cytosol]: symbol species_1606685. Derived from a Reactome DefinedSet. This is a list of alternative entities, any of which can perform the given function
- NOTCH2 mRNA [cytosol] [cytosol]: symbol species_1911477. Derived from a Reactome EntityWithAccessionedSequence. This is a protein
- NOTCH2 mRNA:miR-34 RISC [cytosol] [cytosol]: symbol species_1911490. Derived from a Reactome Complex. Here is Reactomes nested structure for this complex: (Q9UKV8, MI0000268, MI0000743, MI0000742, Q8NDV7, Q9UPQ9, Q9HCJ0, Q9HCE1, Q9UL18, Q9HCK5, Q9H9G7, ENST00000256646). Reactome uses a nested structure for complexes, which cannot be fully represented in SBML Level 3 Version 1 core
- miR-181C RISC [cytosol] [cytosol]: symbol species_1852604. Derived from a Reactome DefinedSet. This is a list of alternative entities, any of which can perform the given function
- NOTCH4 mRNA:miR-181C RISC [cytosol] [cytosol]: symbol species_1911502. Derived from a Reactome Complex. Here is Reactomes nested structure for this complex: (MI0000271, Q9UKV8, Q8NDV7, Q9UPQ9, Q9HCJ0, Q9HCE1, Q9UL18, Q9HCK5, Q9H9G7, ENST00000383264). Reactome uses a nested structure for complexes, which cannot be fully represented in SBML Level 3 Version 1 core
- NOTCH1 gene,NOTCH4 gene [nucleoplasm] [nucleoplasm]: symbol species_9604882. Derived from a Reactome DefinedSet. This is a list of alternative entities, any of which can perform the given function
- Nucleosome (H3K9ac) [nucleoplasm] [nucleoplasm]: symbol species_5250919. Derived from a Reactome Complex. Here is Reactomes nested structure for this complex: (2xQ71DI3, 2xP68431, 2xP84243, 2xP62805). Reactome uses a nested structure for complexes, which cannot be fully represented in SBML Level 3 Version 1 core
- SIRT6 [nucleoplasm] [nucleoplasm]: symbol species_5685963. Derived from a Reactome EntityWithAccessionedSequence. This is a protein
- SIRT6:Nucleosome(H3K9ac):NOTCH1,NOTCH4 gene [nucleoplasm] [nucleoplasm]: symbol species_9604877. Derived from a Reactome DefinedSet. This is a list of alternative entities, any of which can perform the given function
- miR-302A RISC [cytosol] [cytosol]: symbol species_1852598. Derived from a Reactome DefinedSet. This is a list of alternative entities, any of which can perform the given function
- NOTCH4 mRNA:miR-302A RISC [cytosol] [cytosol]: symbol species_1911500. Derived from a Reactome Complex. Here is Reactomes nested structure for this complex: (Q8NDV7, Q9UPQ9, Q9HCJ0, Q9HCE1, Q9UKV8, MI0000738, Q9UL18, Q9HCK5, Q9H9G7, ENST00000383264). Reactome uses a nested structure for complexes, which cannot be fully represented in SBML Level 3 Version 1 core
- MIR34 genes [nucleoplasm] [nucleoplasm]: symbol species_1852586. Derived from a Reactome DefinedSet. This is a list of alternative entities, any of which can perform the given function
- TP53 Tetramer [nucleoplasm] [nucleoplasm]: symbol species_3209194. Derived from a Reactome Complex. Here is Reactomes nested structure for this complex: (4xP04637). Reactome uses a nested structure for complexes, which cannot be fully represented in SBML Level 3 Version 1 core
- TP53 Tetramer:MIR34 genes [nucleoplasm] [nucleoplasm]: symbol species_4395237. Derived from a Reactome Complex. Here is Reactomes nested structure for this complex: (ENSG00000207865, ENSG00000207811, ENSG00000207562, 4xP04637). Reactome uses a nested structure for complexes, which cannot be fully represented in SBML Level 3 Version 1 core
- PRKCI [nucleoplasm] [nucleoplasm]: symbol species_9021345. Derived from a Reactome EntityWithAccessionedSequence. This is a protein
- ELF3 [nucleoplasm] [nucleoplasm]: symbol species_9021353. Derived from a Reactome EntityWithAccessionedSequence. This is a protein
- NOTCH1 coactivator complex:NOTCH3 gene [nucleoplasm] [nucleoplasm]: symbol species_9017845. Derived from a Reactome Complex. Here is Reactomes nested structure for this complex: (P46531, Q06330, Q13573, Q8IZL2, Q92585, Q96JK9, Q09472, Q92831, Q92793, ENSG00000074181). Reactome uses a nested structure for complexes, which cannot be fully represented in SBML Level 3 Version 1 core
- E2F1/3:DP1/2 [nucleoplasm] [nucleoplasm]: symbol species_2248825. Derived from a Reactome Complex. Here is Reactomes nested structure for this complex: (Q01094, O00716, Q14188, Q14186). Reactome uses a nested structure for complexes, which cannot be fully represented in SBML Level 3 Version 1 core
- CCND1:CREBBP [nucleoplasm] [nucleoplasm]: symbol species_2247939. Derived from a Reactome Complex. Here is Reactomes nested structure for this complex: (P24385, Q92793). Reactome uses a nested structure for complexes, which cannot be fully represented in SBML Level 3 Version 1 core
- NAD+ [nucleoplasm] [nucleoplasm]: symbol species_427523. Derived from a Reactome SimpleEntity. This is a small compound
- SIRT6:Nucleosome:NOTCH1,NOTCH4 gene [nucleoplasm] [nucleoplasm]: symbol species_9604903. Derived from a Reactome DefinedSet. This is a list of alternative entities, any of which can perform the given function
- 2'-O-acetyl-ADP-ribose [nucleoplasm] [nucleoplasm]: symbol species_427498. Derived from a Reactome SimpleEntity. This is a small compound
- NOTCH1 mRNA,NOTCH4 mRNA [cytosol] [cytosol]: symbol species_9604923. Derived from a Reactome DefinedSet. This is a list of alternative entities, any of which can perform the given function
- RUNX1 [nucleoplasm] [nucleoplasm]: symbol species_8865295. Derived from a Reactome EntityWithAccessionedSequence. This is a protein
- JUN [nucleoplasm] [nucleoplasm]: symbol species_450250. Derived from a Reactome EntityWithAccessionedSequence. This is a protein
- NOTCH2 gene [nucleoplasm] [nucleoplasm]: symbol species_1911484. Derived from a Reactome EntityWithAccessionedSequence. This is a protein
- Pre-NOTCH4 [endoplasmic reticulum membrane] [endoplasmic reticulum membrane]: symbol species_157121. Derived from a Reactome EntityWithAccessionedSequence. This is a protein
- Pre-NOTCH3 [endoplasmic reticulum membrane] [endoplasmic reticulum membrane]: symbol species_157102. Derived from a Reactome EntityWithAccessionedSequence. This is a protein
- NOTCH1 mRNA:miR-34 RISC [cytosol] [cytosol]: symbol species_1606698. Derived from a Reactome Complex. Here is Reactomes nested structure for this complex: (Q9UKV8, MI0000268, MI0000743, MI0000742, Q8NDV7, Q9UPQ9, Q9HCJ0, Q9HCE1, Q9UL18, Q9HCK5, Q9H9G7, ENST00000277541). Reactome uses a nested structure for complexes, which cannot be fully represented in SBML Level 3 Version 1 core
- NOTCH3 coactivator complex [nucleoplasm] [nucleoplasm]: symbol species_2248837. Derived from a Reactome Complex. Here is Reactomes nested structure for this complex: (Q06330, Q8IZL2, Q92585, Q96JK9, Q9UM47). Reactome uses a nested structure for complexes, which cannot be fully represented in SBML Level 3 Version 1 core
- Pre-NOTCH1 [endoplasmic reticulum membrane] [endoplasmic reticulum membrane]: symbol species_157024. Derived from a Reactome EntityWithAccessionedSequence. This is a protein
- Pre-NOTCH2 [endoplasmic reticulum membrane] [endoplasmic reticulum membrane]: symbol species_157025. Derived from a Reactome EntityWithAccessionedSequence. This is a protein
- POFUT1 [endoplasmic reticulum membrane] [endoplasmic reticulum membrane]: symbol species_1460374. Derived from a Reactome EntityWithAccessionedSequence. This is a protein
- Pre-NOTCH [endoplasmic reticulum membrane] [endoplasmic reticulum membrane]: symbol species_1464801. Derived from a Reactome DefinedSet. This is a list of alternative entities, any of which can perform the given function
- GDP-Fuc [endoplasmic reticulum lumen] [endoplasmic reticulum lumen]: symbol species_1463452. Derived from a Reactome SimpleEntity. This is a small compound
- Fuc-Pre-NOTCH [endoplasmic reticulum membrane] [endoplasmic reticulum membrane]: symbol species_1911414. Derived from a Reactome CandidateSet. A list of entities, one or more of which might perform the given function
- GDP [endoplasmic reticulum lumen] [endoplasmic reticulum lumen]: symbol species_1467290. Derived from a Reactome SimpleEntity. This is a small compound
- POGLUT1 [endoplasmic reticulum lumen] [endoplasmic reticulum lumen]: symbol species_1464796. Derived from a Reactome EntityWithAccessionedSequence. This is a protein
- UDP-Glc [endoplasmic reticulum lumen] [endoplasmic reticulum lumen]: symbol species_173594. Derived from a Reactome SimpleEntity. This is a small compound
- UDP [endoplasmic reticulum lumen] [endoplasmic reticulum lumen]: symbol species_158602. Derived from a Reactome SimpleEntity. This is a small compound
- YBX1:NOTCH3 [plasma membrane] [plasma membrane]: symbol species_9017807. Derived from a Reactome Complex. Here is Reactomes nested structure for this complex: (P67809, Q9UM47). Reactome uses a nested structure for complexes, which cannot be fully represented in SBML Level 3 Version 1 core
- NICD3 [cytosol] [cytosol]: symbol species_157647. Derived from a Reactome EntityWithAccessionedSequence. This is a protein
- YBX1 [extracellular region] [extracellular region]: symbol species_9017791. Derived from a Reactome EntityWithAccessionedSequence. This is a protein
- NOTCH3 [plasma membrane] [plasma membrane]: symbol species_157048. Derived from a Reactome Complex. Here is Reactomes nested structure for this complex: (Q9UM47). Reactome uses a nested structure for complexes, which cannot be fully represented in SBML Level 3 Version 1 core
- DLL/JAG:NOTCH3 [plasma membrane] [plasma membrane]: symbol species_9013071. Derived from a Reactome DefinedSet. This is a list of alternative entities, any of which can perform the given function
- Ub-DLL/JAG:NOTCH3 [plasma membrane] [plasma membrane]: symbol species_9013089. Derived from a Reactome DefinedSet. This is a list of alternative entities, any of which can perform the given function
- EGF:p-6Y-EGFR dimer [plasma membrane] [plasma membrane]: symbol species_179882. Derived from a Reactome Complex. Here is Reactomes nested structure for this complex: (2xP01133, 2xP00533). Reactome uses a nested structure for complexes, which cannot be fully represented in SBML Level 3 Version 1 core
- EGF:p-6Y-EGFR dimer:NICD3 [plasma membrane] [plasma membrane]: symbol species_9018569. Derived from a Reactome Complex. Here is Reactomes nested structure for this complex: (2xP01133, 2xP00533, Q9UM47). Reactome uses a nested structure for complexes, which cannot be fully represented in SBML Level 3 Version 1 core
- p-Y-NICD3 [cytosol] [cytosol]: symbol species_9018581. Derived from a Reactome EntityWithAccessionedSequence. This is a protein
- JAG2:NOTCH3 [plasma membrane] [plasma membrane]: symbol species_157066. Derived from a Reactome Complex. Here is Reactomes nested structure for this complex: (Q9Y219, Q9UM47). Reactome uses a nested structure for complexes, which cannot be fully represented in SBML Level 3 Version 1 core
- DLL4:NOTCH3 [plasma membrane] [plasma membrane]: symbol species_2168132. Derived from a Reactome Complex. Here is Reactomes nested structure for this complex: (Q9NR61, Q9UM47). Reactome uses a nested structure for complexes, which cannot be fully represented in SBML Level 3 Version 1 core
- NEXT3 [plasma membrane] [plasma membrane]: symbol species_157203. Derived from a Reactome EntityWithAccessionedSequence. This is a protein
- Ub-DLL/JAG:NOTCH3(40-1628) [plasma membrane] [plasma membrane]: symbol species_9013287. Derived from a Reactome DefinedSet. This is a list of alternative entities, any of which can perform the given function
- JAG1:NOTCH3 [plasma membrane] [plasma membrane]: symbol species_157132. Derived from a Reactome Complex. Here is Reactomes nested structure for this complex: (P78504, Q9UM47). Reactome uses a nested structure for complexes, which cannot be fully represented in SBML Level 3 Version 1 core
- NICD3 [nucleoplasm] [nucleoplasm]: symbol species_157928. Derived from a Reactome EntityWithAccessionedSequence. This is a protein
- NICD3:TACC3 [cytosol] [cytosol]: symbol species_9017852. Derived from a Reactome Complex. Here is Reactomes nested structure for this complex: (Q9Y6A5, Q9UM47). Reactome uses a nested structure for complexes, which cannot be fully represented in SBML Level 3 Version 1 core
- NOTCH3(1629-1661) [plasma membrane] [plasma membrane]: symbol species_157657. Derived from a Reactome EntityWithAccessionedSequence. This is a protein
- NEXT3,NICD3 [cytosol] [cytosol]: symbol species_9021530. Derived from a Reactome DefinedSet. This is a list of alternative entities, any of which can perform the given function
- WWP2 [cytosol] [cytosol]: symbol species_6807279. Derived from a Reactome EntityWithAccessionedSequence. This is a protein
- NEXT3,NICD3:WWP2 [cytosol] [cytosol]: symbol species_9021521. Derived from a Reactome Complex. Here is Reactomes nested structure for this complex: (Q9UM47, O00308). Reactome uses a nested structure for complexes, which cannot be fully represented in SBML Level 3 Version 1 core
- Ub-NEXT3,Ub-NICD3:WWP2 [cytosol] [cytosol]: symbol species_9021524. Derived from a Reactome Complex. Here is Reactomes nested structure for this complex: (O00308, Q9UM47). Reactome uses a nested structure for complexes, which cannot be fully represented in SBML Level 3 Version 1 core
- DLL1:NOTCH3 [plasma membrane] [plasma membrane]: symbol species_157136. Derived from a Reactome Complex. Here is Reactomes nested structure for this complex: (O00548, Q9UM47). Reactome uses a nested structure for complexes, which cannot be fully represented in SBML Level 3 Version 1 core
- WWC1 gene [nucleoplasm] [nucleoplasm]: symbol species_9021489. Derived from a Reactome EntityWithAccessionedSequence. This is a protein
- NOTCH3 coactivator complex:WWC1 gene [nucleoplasm] [nucleoplasm]: symbol species_9021490. Derived from a Reactome Complex. Here is Reactomes nested structure for this complex: (Q06330, Q8IZL2, Q92585, Q96JK9, Q9UM47, ENSG00000113645). Reactome uses a nested structure for complexes, which cannot be fully represented in SBML Level 3 Version 1 core
- NOTCH1,NOTCH3 coactivator complexes [nucleoplasm] [nucleoplasm]: symbol species_9016789. Derived from a Reactome DefinedSet. This is a list of alternative entities, any of which can perform the given function
- PLXND1 gene [nucleoplasm] [nucleoplasm]: symbol species_9021445. Derived from a Reactome EntityWithAccessionedSequence. This is a protein
- NOTCH1,NOTCH3 coactivator complex:PLXND1 gene [nucleoplasm] [nucleoplasm]: symbol species_9021452. Derived from a Reactome Complex. Here is Reactomes nested structure for this complex: (P46531, Q06330, Q13573, Q8IZL2, Q92585, Q96JK9, Q09472, Q92831, Q92793, Q9UM47, ENSG00000004399). Reactome uses a nested structure for complexes, which cannot be fully represented in SBML Level 3 Version 1 core
- DLGAP5 gene [nucleoplasm] [nucleoplasm]: symbol species_9018533. Derived from a Reactome EntityWithAccessionedSequence. This is a protein
- DLGAP5 [cytosol] [cytosol]: symbol species_264452. Derived from a Reactome EntityWithAccessionedSequence. This is a protein
- NOTCH3 coactivator complex:DLGAP5 gene [nucleoplasm] [nucleoplasm]: symbol species_9018547. Derived from a Reactome Complex. Here is Reactomes nested structure for this complex: (Q06330, Q8IZL2, Q92585, Q96JK9, Q9UM47, ENSG00000126787). Reactome uses a nested structure for complexes, which cannot be fully represented in SBML Level 3 Version 1 core
- PLXND1 [plasma membrane] [plasma membrane]: symbol species_209637. Derived from a Reactome EntityWithAccessionedSequence. This is a protein
- p-Y701-STAT1 dimer [nucleoplasm] [nucleoplasm]: symbol species_6788626. Derived from a Reactome Complex. Here is Reactomes nested structure for this complex: (2xP42224). Reactome uses a nested structure for complexes, which cannot be fully represented in SBML Level 3 Version 1 core
- NOTCH3 coactivator complex:p-Y701-STAT1 dimer:HES1 gene [nucleoplasm] [nucleoplasm]: symbol species_9021313. Derived from a Reactome Complex. Here is Reactomes nested structure for this complex: (2xP42224, Q06330, Q8IZL2, Q92585, Q96JK9, Q9UM47, ENSG00000114315). Reactome uses a nested structure for complexes, which cannot be fully represented in SBML Level 3 Version 1 core
- FABP7 gene [nucleoplasm] [nucleoplasm]: symbol species_9016777. Derived from a Reactome EntityWithAccessionedSequence. This is a protein
- FABP7 [cytosol] [cytosol]: symbol species_5216158. Derived from a Reactome EntityWithAccessionedSequence. This is a protein
- PTCRA gene [nucleoplasm] [nucleoplasm]: symbol species_9016877. Derived from a Reactome EntityWithAccessionedSequence. This is a protein